Relations of Homo sapiens YIPF2 in Comparative Toxicogenomics Database, through Pathway Commons

YIPF2 is affected by Delta(9)-tetrahydrocannabinol [PMID 29691375]; all-trans-retinoic acid [PMID 33167477]; aristolochic acid A [PMID 33212167]; benzo[a]pyrene [PMID 30157460]; benzo[e]pyrene [PMID 30157460]; caffeine [PMID 35688186]; doxorubicin [PMID 29803840]; methapyrilene [PMID 30157460]; tert-butyl hydroperoxide [PMID 15336504]; valproic acid [PMID 29154799].